MetaCyc pathway: 2-keto-L-gulonate biosynthesis

6 reactions in ModelSEED biochemistry, ordered through shared intermediates.

1. rxn19380 | D-sorbitol:(acceptor) 1-oxidoreductase | Sorbitol + Acceptor <=> L-Sorbose + Donor-H2 | EC 1.1.99.21
2. rxn25145 | L-sorbose 1-dehydrogenase | L-Sorbose + Acceptor <=> L-Sorbosone + Donor-H2 | EC 1.1.99.32
3. rxn25141 | RXN-8779.c | L-Sorbosone <=> L-sorbosone 2,6-lactone | dG'0 -2.6 +/- 0.3 kcal/mol (eQuilibrator)
4. rxn25347 | RXN-9069.c | H2O + Acceptor + L-sorbosone 2,6-lactone <=> H+ + L-Sorbosonate + Donor-H2 | EC 1.1.1.-
5. rxn44077 | unnamed reaction | Sorbitol + Acceptor <=> Donor-H2 + keto-L-sorbose | EC 1.1.99.21
6. rxn42587 | unnamed reaction | Acceptor + keto-L-sorbose <=> L-Sorbosone + Donor-H2 | EC 1.1.99.32

Classes: Carbohydrate Biosynthesis